Organism: Arabidopsis thaliana
Assembly: Heteropentadecamer

Components:
PBL2 (Probable serine/threonine-protein kinase PBL2, UniProt O49839), 5 copies
RPP13L4 (Disease resistance RPP13-like protein 4, UniProt Q38834), 5 copies
ZRK1 (Serine/threonine-protein kinase ZRK1, UniProt Q9SVY5), 5 copies

PDB structures: 6J5U, 6J5T, 6J5V, 6J6I
EMDB maps: EMD-0681, EMD-0688, EMD-0682
Evidence: physical interaction evidence used in manual assertion (ECO:0000353); emdb:EMD-0680
References: PMID 30948526, PMID 30948527, PMID 26355215

Complex: PBL2-RPP13L4-ZRK1, NLR-mediated immune response complex
Complex Portal accession: CPX-26774
Also called: ZAR1 resistosome complex; Resistosome-like complex

Functions as an effector-dependent immune receptor complex that mediates effector-triggered immunity (ETI). Senses bacterial type III secretion system effector-induced post-translational uridylylation of the receptor-like cytoplasmic kinase PBL2 via the ZED1-related pseudokinase ZRK1, which acts as a decoy/adaptor to form a recognition-competent intermediate. Effector-uridylylated PBL2 promotes activation of the nucleotide-binding, leucine-rich repeat receptor (NLR) protein RPP13L4, likely through conformational rearrangement and nucleotide exchange within its NB-ARC domain, triggering defense gene induction, hypersensitive response-associated cell death, and restriction of pathogen proliferation.

Properties: RPP13L4 forms a stable pre-activation complex with the NLR protein, ZRK1, which constitutively associates with the NLR in the inactive, ADP-bound state. ZRK1 functions as a docking platform for PBL2 specifically after its uridylylation by the bacterial effector XopAC (Q4UWF4). Recruitment of uridylylated PBL2 (PBL2:UMP) induces conformational rearrangements in the NLR NBARC domain, promoting ADP-ATP exchange and stabilization of the active conformation. The activated RPP13L4-ZRK1-PBL2:UMP complex subsequently oligomerizes into a wheel-like pentameric resistosome-like structure, which mediates downstream immune signalling.

Gene Ontology: ATP binding (GO:0005524); response to molecule of bacterial origin (GO:0002237); immune effector process (GO:0002252); plasma membrane (GO:0005886); innate immune response-activating signaling pathway (GO:0002758); nucleotide-binding leucine-rich repeat receptor complex (GO:7770053)